mmu-miR-547-3p
Mus musculus, miRTarBase

Content: experimentally tested microRNA to target interactions; genes are those of the organism named

Weak evidence from HITS-CLIP, PMID 23142080 (11):
Nfic, Mak, Slc1a3, Zmat3, E2f2, Plekhm3, Hoxb1, Hycc2, Ifitm10, Lrrc58, Fam161b

Weak evidence from HITS-CLIP, PMID 25083871 (1):
Zfp42
